Pathway: L-valine biosynthesis
Organism: Trichormus variabilis (strain ATCC 29413 / PCC 7937) (Anabaena variabilis)

Class: Amino-acid biosynthesis

Sub-pathway: L-valine from pyruvate
Step 2 of 4: Ketol-acid reductoisomerase (NADP(+)), gene ilvC (Ava_0133), UniProt Q3MGX7, EC 1.1.1.86
  (2R)-2,3-dihydroxy-3-methylbutanoate + NADP(+) = (2S)-2-acetolactate + NADPH + H(+) [RHEA:22068]
  (2R,3R)-2,3-dihydroxy-3-methylpentanoate + NADP(+) = (S)-2-ethyl-2-hydroxy-3-oxobutanoate + NADPH + H(+) [RHEA:13493]
  Cofactors: Mg(2+)
  Function: Involved in the biosynthesis of branched-chain amino acids (BCAA). Catalyzes an alkyl-migration followed by a ketol-acid reduction of (S)-2-acetolactate (S2AL) to yield (R)-2,3-dihydroxy-isovalerate. In the isomerase reaction, S2AL is rearranged via a Mg-dependent methyl migration to produce 3-hydroxy-3-methyl-2-ketobutyrate (HMKB). In the reductase reaction, this 2-ketoacid undergoes a metal-dependent reduction by NADPH to yield (R)-2,3-dihydroxy-isovalerate.
  Evidence for the pathway: by sequence model
